EC 2.1.1.17: phosphatidylethanolamine N-methyltransferase

Class: Transferases (EC 2.-.-.-) > Transferring one-carbon groups (EC 2.1.-.-) > Methyltransferases (EC 2.1.1.-)
Reaction catalysed:
- a 1,2-diacyl-sn-glycero-3-phosphoethanolamine + S-adenosyl-L-methionine = a 1,2-diacyl-sn-glycero-3-phospho-N-methylethanolamine + S-adenosyl-L-homocysteine + H(+)
Rhea reactions: a 1,2-diacyl-sn-glycero-3-phosphoethanolamine + S-adenosyl-L-methionine = a 1,2-diacyl-sn-glycero-3-phospho-N-methylethanolamine + S-adenosyl-L-homocysteine + H(+) (RHEA:11164)
Pathways recorded on its proteins:
- Phospholipid metabolism; phosphatidylcholine biosynthesis (69)

Swiss-Prot proteins (69 in 66 organisms):
- Ajellomyces capsulatus (strain G186AR / H82 / ATCC MYA-2454 / RMSCC 2432) (Darling's disease fungus) (Histoplasma capsulatum): CHO2 (C0NLX2)
- Ajellomyces capsulatus (strain H143) (Darling's disease fungus) (Histoplasma capsulatum): CHO2 (C6H4B5)
- Ajellomyces dermatitidis (strain ER-3 / ATCC MYA-2586) (Blastomyces dermatitidis): CHO2 (C5GN10)
- Arthroderma otae (strain ATCC MYA-4605 / CBS 113480) (Microsporum canis): CHO2 (C5FZ62)
- Aspergillus clavatus (strain ATCC 1007 / CBS 513.65 / DSM 816 / NCTC 3887 / NRRL 1 / QM 1276 / 107): cho2 (A1C7T5)
- Aspergillus fischeri (strain ATCC 1020 / DSM 3700 / CBS 544.65 / FGSC A1164 / JCM 1740 / NRRL 181 / WB 181) (Neosartorya fischeri): CHO2 (A1DIF7)
- Aspergillus flavus (strain ATCC 200026 / FGSC A1120 / IAM 13836 / NRRL 3357 / JCM 12722 / SRRC 167): cho2 (B8N6H2)
- Aspergillus fumigatus (strain ATCC MYA-4609 / CBS 101355 / FGSC A1100 / Af293) (Neosartorya fumigata): cho2 (Q4WZS1)
- Aspergillus fumigatus (strain CBS 144.89 / FGSC A1163 / CEA10) (Neosartorya fumigata): cho2 (B0XUW3)
- Aspergillus nidulans (strain FGSC A4 / ATCC 38163 / CBS 112.46 / NRRL 194 / M139) (Emericella nidulans): choA (Q5BBC6)
- Aspergillus niger (strain ATCC MYA-4892 / CBS 513.88 / FGSC A1513): cho2 (A2R616)
- Aspergillus oryzae (strain ATCC 42149 / RIB 40) (Yellow koji mold): cho2 (Q2UDE5)
- Aspergillus terreus (strain NIH 2624 / FGSC A1156): cho2 (Q0CVD7)
- Blastomyces gilchristii (strain SLH14081) (Blastomyces dermatitidis): CHO2 (C5JCV0)
- Bos taurus (Bovine): PEMT (Q7YRH6)
- Botrytis cinerea (strain B05.10) (Noble rot fungus) (Botryotinia fuckeliana): CHO2 (A6S950)
- Candida albicans (strain SC5314 / ATCC MYA-2876) (Yeast): CHO2 (Q59LV5)
- Candida albicans (strain WO-1) (Yeast): CHO2 (C4YL78)
- Candida dubliniensis (strain CD36 / ATCC MYA-646 / CBS 7987 / NCPF 3949 / NRRL Y-17841) (Yeast): CHO2 (B9WL59)
- Candida glabrata (strain ATCC 2001 / BCRC 20586 / JCM 3761 / NBRC 0622 / NRRL Y-65 / CBS 138) (Yeast) (Nakaseomyces glabratus): CHO2 (Q6FVB6)
- Candida tropicalis (strain ATCC MYA-3404 / T1) (Yeast): CHO2 (C5M4D4)
- Cereibacter sphaeroides (Rhodobacter sphaeroides): pmtA (Q05197)
- Chaetomium globosum (strain ATCC 6205 / CBS 148.51 / DSM 1962 / NBRC 6347 / NRRL 1970) (Soil fungus): CHO2 (Q2H0U8)
- Clavispora lusitaniae (strain ATCC 42720) (Yeast) (Candida lusitaniae): CHO2 (C4Y206)
- Coccidioides posadasii (strain C735) (Valley fever fungus): CHO2 (C5PEI5)
- Debaryomyces hansenii (strain ATCC 36239 / CBS 767 / BCRC 21394 / JCM 1990 / NBRC 0083 / IGC 2968) (Yeast) (Torulaspora hansenii): CHO2 (Q6BY28)
- Dictyostelium discoideum (Social amoeba): pemtA (Q54SD5), pemtB (Q54H80)
- Eremothecium gossypii (strain ATCC 10895 / CBS 109.51 / FGSC 9923 / NRRL Y-1056) (Yeast) (Ashbya gossypii): CHO2 (Q754G0)
- Fusarium vanettenii (strain ATCC MYA-4622 / CBS 123669 / FGSC 9596 / NRRL 45880 / 77-13-4) (Fusarium solani subsp. pisi): CHO2 (C7Z7C3)
- Homo sapiens (Human): PEMT (Q9UBM1)
- Kluyveromyces lactis (strain ATCC 8585 / CBS 2359 / DSM 70799 / NBRC 1267 / NRRL Y-1140 / WM37) (Yeast) (Candida sphaerica): CHO2 (Q6CJI9)
- Komagataella phaffii (strain GS115 / ATCC 20864) (Yeast) (Pichia pastoris): CHO2 (C4QXE9)
- Laccaria bicolor (strain S238N-H82 / ATCC MYA-4686) (Bicoloured deceiver) (Laccaria laccata var. bicolor): CHO2 (B0D4E6)
- Lachancea thermotolerans (strain ATCC 56472 / CBS 6340 / NRRL Y-8284) (Yeast) (Kluyveromyces thermotolerans): CHO2 (C5DGB6)
- Lodderomyces elongisporus (strain ATCC 11503 / CBS 2605 / JCM 1781 / NBRC 1676 / NRRL YB-4239) (Yeast) (Saccharomyces elongisporus): CHO2 (A5DS78)
- Malassezia globosa (strain ATCC MYA-4612 / CBS 7966) (Dandruff-associated fungus): CHO2 (A8PRN6)
- Meyerozyma guilliermondii (strain ATCC 6260 / CBS 566 / DSM 6381 / JCM 1539 / NBRC 10279 / NRRL Y-324) (Yeast) (Candida guilliermondii): CHO2 (A5DL79)
- Mus musculus (Mouse): Pemt (Q61907)
- Neurospora crassa (strain ATCC 24698 / 74-OR23-1A / CBS 708.71 / DSM 1257 / FGSC 987): chol-1 (Q7SAJ6)
- Paracoccidioides brasiliensis (strain Pb03): CHO2 (C0RZV6)
- Paracoccidioides brasiliensis (strain Pb18): CHO2 (C1G565)
- Paracoccidioides lutzii (strain ATCC MYA-826 / Pb01) (Paracoccidioides brasiliensis): CHO2 (C1GZK1)
- Parastagonospora nodorum (strain SN15 / ATCC MYA-4574 / FGSC 10173) (Glume blotch fungus) (Phaeosphaeria nodorum): CHO2 (Q0U2R3)
- Penicillium rubens (strain ATCC 28089 / DSM 1075 / NRRL 1951 / Wisconsin 54-1255) (Penicillium chrysogenum): cho2 (B6HJA3)
- Podospora anserina (strain S / ATCC MYA-4624 / DSM 980 / FGSC 10383) (Pleurage anserina): CHO2 (B2B2N5)
- Pyrenophora tritici-repentis (strain Pt-1C-BFP) (Wheat tan spot fungus) (Drechslera tritici-repentis): cho2 (B2WFD4)
- Pyricularia oryzae (strain 70-15 / ATCC MYA-4617 / FGSC 8958) (Rice blast fungus) (Magnaporthe oryzae): CHO2 (A4RHN5)
- Rattus norvegicus (Rat): Pemt (Q08388)
- Saccharomyces cerevisiae (strain ATCC 204508 / S288c) (Baker's yeast): CHO2 (P05374), OPI3 (P05375)
- Saccharomyces cerevisiae (strain AWRI1631) (Baker's yeast): CHO2 (B5VJA0)
- Saccharomyces cerevisiae (strain JAY291) (Baker's yeast): CHO2 (C7GQ65)
- Saccharomyces cerevisiae (strain Lalvin EC1118 / Prise de mousse) (Baker's yeast): CHO2 (C8Z951)
- Saccharomyces cerevisiae (strain RM11-1a) (Baker's yeast): CHO2 (B3LI73)
- Saccharomyces cerevisiae (strain YJM789) (Baker's yeast): CHO2 (A6ZUG8)
- Scheffersomyces stipitis (strain ATCC 58785 / CBS 6054 / NBRC 10063 / NRRL Y-11545) (Yeast) (Pichia stipitis): CHO2 (A3LQW6)
- Schizosaccharomyces japonicus (strain yFS275 / FY16936) (Fission yeast): cho2 (B6JWP7)
- Schizosaccharomyces pombe (strain 972 / ATCC 24843) (Fission yeast): cho2 (O74787)
- Sordaria macrospora (strain ATCC MYA-333 / DSM 997 / K(L3346) / K-hell): CHO2 (D1ZIW5)
- Talaromyces marneffei (strain ATCC 18224 / CBS 334.59 / QM 7333) (Penicillium marneffei): cho2 (B6QG32)
- Talaromyces stipitatus (strain ATCC 10500 / CBS 375.48 / QM 6759 / NRRL 1006) (Penicillium stipitatum): cho2 (B8MBN3)
- Trichophyton mentagrophytes (strain ATCC MYA-4681 / CBS 112371) (Arthroderma benhamiae): CHO2 (D4AT37)
- Trichophyton verrucosum (strain HKI 0517): CHO2 (D4DGR3)
- Uncinocarpus reesii (strain UAMH 1704) (Gymnoascus siglerae): CHO2 (C4JDF8)
- Vanderwaltozyma polyspora (strain ATCC 22028 / DSM 70294 / BCRC 21397 / CBS 2163 / NBRC 10782 / NRRL Y-8283 / UCD 57-17) (Kluyveromyces polysporus): CHO2-1 (A7TNI7), CHO2-2 (A7TLA7)
- Yarrowia lipolytica (strain CLIB 122 / E 150) (Yeast) (Candida lipolytica): CHO2 (Q6C6U9)
- Zygosaccharomyces rouxii (Yeast) (Saccharomyces rouxii): CHO2 (C5DZU3)
